CellML model, repository ModelEngineering/ExplorerSB: circulatory_dynamics_model

This section calculates the flow of blood around the circuit from arteries, to veins, to heart, to lungs, and back to heart again. It also calculates the resistances and the effect of various factors on the resistances. In other words, this section presents the basic hemodynamics of the circulatory system.
Encapsulation grouping component containing all the components in the Circulatory Dynamics Model. The inputs and outputs of the Circulatory Dynamics Model must be passed by this component.
CD75: The blood volume change that must be distributed to the different segments of the circulation since the last iteration (VBD) is calculated by subtracting the volumes of the various vascular segments (VAS, VVS, VRA, VLA, and VPA) from the total blood volume, that is, plasma volume (VP) plus red cell volume (VRC).
CD75: The blood volume change that must be distributed to the different segments of the circulation since the last iteration (VBD) is calculated by subtracting the volumes of the various vascular segments (VAS, VVS, VRA, VLA, and VPA) from the total blood volume, that is, plasma volume (VP) plus red cell volume (VRC).
Containment grouping component for "right_atrial_blood_volume", "right_atrial_pressure", and "autonomic_stimulation_effect_on_right_atrial_pressure".
CD20: The rate of change of blood volume in the right atrium (DRA) is equal to the rate of blood flow into the right atrium from the veins (QVO) minus the rate of outflow of blood from the right atrium through the right heart (QRO). CD21: A temporary value for the volume of blood in the right atrium is calculated by integrating the rate of change of blood volume in the right atrium (DRA). CD22: The portion of any change in total blood volume (VBD) that is ascribable to the right atrium is calculated by multiplying the total blood volume change (VBD) since the last iteration times a constant. CD23: The instantaneous volume of blood in the right atrium (VRA) is equal to the temporary value calculated in CD21 plus the volume of blood caused by a change in blood volume as calculated in CD22.

Component total_blood_volume_change
  VBD = (VP + VRC - VVS1 - VAS1 - VLA1 - VPA1 - VRA1) / 2
Component right_atrial_blood_volume
  values: VRA1 = VRA1_init litre
  DRA = QVO - QRO
  d(VRA1)/dtime = DRA
  VRA = VRA1 + VBD * 0.0574
Component right_atrial_pressure
  VRE = VRA - 0.1
  PRA = VRE / 0.005
Component autonomic_stimulation_effect_on_right_atrial_pressure
  PRA1 = (PRA + 8) * (HTAUML * (AU - 1) + 1) - 8
Component pressure_effect_on_right_ventricular_pumping
  PP2 = PPA / AUH / OSA
  RVM = {1.06 if PP2 <= 0; 1.06 + (0.97 - 1.06) * (PP2 - 0) / (32 - 0) if PP2 > 0 and PP2 <= 32; 0.97 + (0.93 - 0.97) * (PP2 - 32) / (38.4 - 32) if PP2 > 32 and PP2 <= 38.4; 0.93 + (0.8 - 0.93) * (PP2 - 38.4) / (48 - 38.4) if PP2 > 38.4 and PP2 <= 48; 0.8 + (0.46 - 0.8) * (PP2 - 48) / (60.8 - 48) if PP2 > 48 and PP2 <= 60.8; 0.46 + (0 - 0.46) * (PP2 - 60.8) / (72 - 60.8) if PP2 > 60.8 and PP2 <= 72; otherwise 0}
Component pumping_effectiveness_of_right_ventricle
  HPEF = (1 - QRF) * AUH * RVM * HSR * HMD * HPR + QRF * QLO / QLN
Component right_ventricular_output
  QRN = {0 if PRA1 <= -8; 0 + (0.75 - 0) * (PRA1 - (-8)) / (-6 - (-8)) if PRA1 > -8 and PRA1 <= -6; 0.75 + (2.6 - 0.75) * (PRA1 - (-6)) / (-2 - (-6)) if PRA1 > -6 and PRA1 <= -2; 2.6 + (9.8 - 2.6) * (PRA1 - (-2)) / (4 - (-2)) if PRA1 > -2 and PRA1 <= 4; 9.8 + (13.5 - 9.8) * (PRA1 - 4) / (12 - 4) if PRA1 > 4 and PRA1 <= 12; otherwise 13.5}
  QRO = QRN * HPEF
Component pulmonary_vasculature_blood_volume
  values: VPA1 = VPA1_init litre
  DPA = QRO - QPO
  d(VPA1)/dtime = DPA
  VPA = VPA1 + VBD * 0.155
Component pulmonary_vasculature_pressure
  VPE = VPA - 0.30625
  PPA = VPE / 0.0048
Component pulmonary_arterial_resistance
  PP1T = 0.026 * PPA
  PP1 = {1e-05 if PP1T < 1e-05; otherwise PP1T}
  CPA = PP1^0.5
  RPA = 1 / CPA
Component pulmonary_venous_resistance
  PL1 = PLA + 18
  RPV = 1 / (PL1 * 0.0357)
Component total_pulmonary_vascular_resistance
  RPT = RPV + RPA
Component pressure_gradient_through_the_lungs
  PGL = PPA - PLA
Component rate_of_blood_flow_from_pulmonary_veins_to_left_atrium
  QPO = PGL / RPT
Component left_atrial_blood_volume
  values: VLA1 = VLA1_init litre
  DLA = QPO - QLO
  d(VLA1)/dtime = DLA
  VLA = VLA1 + VBD * 0.128
Component left_atrial_pressure
  VLE = VLA - 0.38
  PLA = VLE / 0.01
Component autonomic_stimulation_effect_on_left_atrial_pressure
  PLA1 = (PLA + 4) * (HTAUML * (AU - 1) + 1) - 4
Component pumping_effectiveness_of_left_ventricle
  PA2 = PA / (AUH * OSA)
  LVM = {1.04 if PA2 <= 0; 1.04 + (1.025 - 1.04) * (PA2 - 0) / (60 - 0) if PA2 > 0 and PA2 <= 60; 1.025 + (0.97 - 1.025) * (PA2 - 60) / (125 - 60) if PA2 > 60 and PA2 <= 125; 0.97 + (0.88 - 0.97) * (PA2 - 125) / (160 - 125) if PA2 > 125 and PA2 <= 160; 0.88 + (0.59 - 0.88) * (PA2 - 160) / (200 - 160) if PA2 > 160 and PA2 <= 200; 0.59 + (0 - 0.59) * (PA2 - 200) / (240 - 200) if PA2 > 200 and PA2 <= 240; otherwise 0}
Component left_ventricular_output
  QLN = {0.01 if PLA1 <= -2; 0.01 + (3.6 - 0.01) * (PLA1 - (-2)) / (1 - (-2)) if PLA1 > -2 and PLA1 <= 1; 3.6 + (9.4 - 3.6) * (PLA1 - 1) / (5 - 1) if PLA1 > 1 and PLA1 <= 5; 9.4 + (11.6 - 9.4) * (PLA1 - 5) / (8 - 5) if PLA1 > 5 and PLA1 <= 8; 11.6 + (13.5 - 11.6) * (PLA1 - 8) / (12 - 8) if PLA1 > 8 and PLA1 <= 12; otherwise 13.5}
  QLOT = LVM * QLN * AUH * HSL * HMD * HPL
  QLO1 = (PLA - PA) / 3
  QLO = {QLOT + QLO1 if QLO1 > 0; otherwise QLOT}
Component venous_blood_volume
  values: VVS1 = VVS1_init litre
  DVS = QAO - QVO
  d(VVS1)/dtime = DVS
  VVS = VVS1 + VBD * 0.3986
Component angiotensin_induced_venous_constriction
  VVA = (ANU - 1) * ANY
Component venous_excess_volume
  VVE1 = VVS - VVR - VVA - VV7 - VV6 - ATRVFB
  VVE = {0.0001 if VVE1 < 0.0001; otherwise VVE1}
Component venous_average_pressure
  PVS1 = 3.7 + (VVE - 0.74) / CV
  PVS = {0.0001 if PVS1 < 0.0001; otherwise PVS1}
Component venous_outflow_pressure_into_heart
  PR1 = {PR1LL if PRA < PR1LL; otherwise PRA}
Component resistance_from_veins_to_right_atrium
  RVG = 0.74 / (PVS / (VIM * 3.7))^0.5
Component rate_of_blood_flow_from_veins_to_right_atrium
  PGV = PVS - PR1
  QVO = PGV / RVG
Component venous_resistance
  CN3 = ((PC - 17) * CN7 + 17) * CN2
  RV1 = RVSM / CN3
  RVS = AVE * RV1 * VIM * ANUVN
Component NM_NR_venous_resistance
  NNRVR = RVS * 1.79
Component arterial_blood_volume
  values: VAS1 = VAS1_init litre
  DAS = QLO - QAO
  d(VAS1)/dtime = DAS
  VAS = VAS1 + VBD * 0.261
Component arterial_pressure_and_pressure_gradient
  VAE = VAS - 0.495
  PA = VAE / 0.00355
  PAG = PA - PRA
Component pressure_effect_on_arterial_distention
  PAM = (PA / 100)^PAEX
Component non_renal_systemic_arterial_resistance_multiplier
  R1 = ANU * ADHMV * AUM * VIM * PAMK / PAM / ATRRFB
Component NM_NR_arterial_resistance
  NNRAR = RAR * ARM * R1 * MYOGRS * RMULT1
Component pressure_gradient_from_arteries_to_veins
  PGS = PA - PVS
Component M_systemic_resistance
  RSM = RAM * AMM * R1 * MYOGRS * RMULT1
Component total_NM_NR_systemic_resistance
  RSN = NNRAR + NNRVR
Component blood_flow_through_M_tissues
  BFM = PGS / RSM
Component blood_flow_through_NM_NR_tissues
  BFN = PGS / RSN
Component blood_flow_through_AV_fistulas
  FISFLO = PAG * FIS
Component systemic_blood_flow
  SYSFLO = BFM + BFN + RBF
  QAO = SYSFLO + FISFLO
Component total_peripheral_resistance
  RTP = PAG / QAO